Automatic matches of the figure's words to Homo sapiens gene names (unchecked): BHMT, MTHFR, DHFR, PDXK, HLA-DRB1, PNPO

Caption: One-carbon enzymes are modified post-translationally. Enzymes involved in the one carbon metabolism pathway undergo a variety of post-translational modifications (PTMs), including phosphorylation, acetylation, methylation, and ubiquitylation. Several modifications (MTHFR phosphorylation and MTHFD1 methylation) affect protein activity and efficiency, thereby altering one carbon metabolic flux. Since identifying many other PTMs with proteomic screens, the biological effects of several other PTMs remain undefined. Note that the illustrated modifications only represent a selection of identified PTMs. Y, tyrosine; K, lysine; S, serine; R, arginine; T, threonine. P, phosphorylation; Ac, acetylation; Me, methylation; U, ubiquitylation. Figure made with BioRender.
Paper: Simplifying the B Complex: How Vitamins B6 and B9 Modulate One Carbon Metabolism in Cancer and Beyond. Carolina N. Franco, et al. Metabolites. 2022 Oct;12(10):961. PMC9609401, F3
Pathway figure: Simplifying the B Complex: How Vitamins B6 and B9 Modulate One Carbon Metabolism in Cancer and Beyond
